Pathway figure: The role of carbon in fungal nutrient uptake and transport
Paper: The role of carbon in fungal nutrient uptake and transport. Carl R. Fellbaum, et al. Plant Signal Behav. 2012 Nov 1;7(11):1509-1512. PMC3548883, F1

Caption: Figure 1. Nutrient uptake via the direct pathway (DP) or mycorrhizal pathway (MP) in mycorrhizal roots. High affinity nutrient uptake transporters of the DP are downregulated in mycorrhizal roots (dotted line), and instead mycorrhiza-inducible transporters of the MP are expressed at the mycorrhizal interface. The ERM takes up inorganic N from the soil/fungal interface and N is assimilated and converted into arginine via glutamine synthetase (GS), carbamoyl-phosphate synthase glutamine chain (CPS), argininosuccinate synthase (ASS), and argininosuccinate lyase (AL). The basic amino acid arginine (Arg) acts as charge balance and is co-transported to the IRM with negatively charged polyphosphates (polyP) that are synthesized in the ERM from P taken up from the soil. PolyP are remobilized in the IRM and release inorganic P (PI) and Arg, which is re-converted into NH4+ via the catabolic arm of the urea cycle and the activity of a fungal arginase (ARG) and urease (URE). Plants transfer sucrose into the interfacial apoplast, which is hydrolyzed by the activity of a plant invertase (INV) into hexoses. The carbon supply of the host stimulates N and P uptake and transport via the MP in the AM symbiosis (hatched line). The supply of a carbon source (acetate) independent from the C supply of the host reduces N transport in the AM symbiosis.
